MNXR166534: 5-epiaristolochene 1,3-dihydroxylase

Reaction: 2 reduced [NADPH--hemoprotein reductase] (MNXM1090405) + (+)-5-epi-aristolochene (MNXM1108021) + 2 O2 (MNXM735438) = 2 oxidized [NADPH--hemoprotein reductase] (MNXM1090406) + capsidiol (MNXM733415) + 2 H2O (WATER)
Not balanced or not checked.
Compounds:
- reduced [NADPH--hemoprotein reductase] (MNXM1090405; rheaG:11964)
- (+)-5-epi-aristolochene (MNXM1108021; chebi:23925), C15H24, charge 0, SMILES C=C(C)[C@@H]1CC=C2CCC[C@@H](C)[C@@]2(C)C1
- O2 (MNXM735438; chebi:15379), O2, charge 0, SMILES O=O
- oxidized [NADPH--hemoprotein reductase] (MNXM1090406; rheaG:11965)
- capsidiol (MNXM733415; chebi:28283), C15H24O2, charge 0, SMILES C=C(C)[C@@H]1CC=C2[C@H](O)C[C@@H](O)[C@@H](C)[C@@]2(C)C1
- H2O (WATER; mnx:WATER), H2O, charge 0, SMILES [H]O[H]
EC numbers: 1.14.14.149 (5-epiaristolochene 1,3-dihydroxylase)

The same reaction in each source database:
- Rhea 28226: (+)-5-epi-aristolochene + 2 reduced [NADPH--hemoprotein reductase] + 2 O2 = capsidiol + 2 oxidized [NADPH--hemoprotein reductase] + 2 H2O + 2 H(+)
